MNXR157948: Lumped glycosyltransferase reactions group O:54: galactosyltransferase, glucosyltransferase, acetylgalactosyltransferase, acetyl-quinovosaminyltransferase

Reaction: Cytoplasmic O antigen group O:54 partial repeat unit (1) on undecaprenyl diphosphate carrier + 19 UDP-N-acetyl-alpha-D-mannosaminouronate = Cytoplasmic O antigen group O:54 polymer on undecaprenyl diphosphate carrier + 19 UDP
Not balanced or not checked.
Compounds:
- Cytoplasmic O antigen group O:54 partial repeat unit (1) on undecaprenyl diphosphate carrier (MNXM1094388; biggM:udcdpglcnac_b1_6_mannac)
- UDP-N-acetyl-alpha-D-mannosaminouronate (MNXM1105744; chebi:70731), C17H22N3O18P2, charge -3, SMILES CC(=O)N[C@@H]1[C@@H](OP(=O)([O-])OP(=O)([O-])OC[C@H]2O[C@@H](N3C=CC(=O)NC3=O)[C@H](O)[C@@H]2O)O[C@H](C(=O)[O-])[C@@H](O)[C@@H]1O
- Cytoplasmic O antigen group O:54 polymer on undecaprenyl diphosphate carrier (MNXM1094389; biggM:udcdpglcnac_b1_6_mannac_b1_3_mannac_b1_4_10)
- UDP (MNXM1102128; chebi:58223), C9H11N2O12P2, charge -3, SMILES O=C1C=CN([C@@H]2O[C@H](COP(=O)([O-])OP(=O)([O-])[O-])[C@@H](O)[C@H]2O)C(=O)N1

The same reaction in each source database:
- BiGG GTLOA54 (Lumped glycosyltransferase reactions group O:54: galactosyltransferase, glucosyltransferase, acetylgalactosyltransferase, acetyl-quinovosaminyltransferase): 19 UDP C9H11N2O12P2 + Cytoplasmic O antigen group O:54 polymer on undecaprenyl diphosphate carrier = 19 UDP-N-acetyl-D-mannosaminouronate + Cytoplasmic O antigen group O:54 partial repeat unit (1) on undecaprenyl diphosphate carrier
